Relations of Homo sapiens LRRC18 in Comparative Toxicogenomics Database, through Pathway Commons
Gene-to-gene relations here were derived automatically, often by joining two papers through a shared chemical. They need not mean that one gene acts on the other.

LRRC18 is affected by CGP 52608 [PMID 28238834]; Resveratrol [PMID 23557933]; benzo[a]pyrene [PMID 27901495]; hydrogen peroxide [PMID 20044591]; valproic acid [PMID 29154799].
LRRC18 is in a complex with RORA.